Predicting and Understanding the Pathology of Single Nucleotide Variants in Human COQ Genes
Predicting and Understanding the Pathology of Single Nucleotide Variants in Human COQ Genes. Sining Wang, et al. Antioxidants (Basel). 2022 Dec;11(12):2308. PMC9774615, F1

Biosynthesis of coenzyme Q. (A) The CoQ biosynthetic pathway is largely homologous between S. cerevisiae (polypeptide names above arrows) and humans (polypeptide names below arrows). In humans, at least seven nuclear-encoded catalytic proteins are directly responsible for the biosynthesis of CoQ from 4-hydroxybenzoic acid (4-HB), a tyrosine derivative. The enzyme(s) responsible for the decarboxylation and hydroxylation step(s) (dashed arrows) at ring position 1 has not been found. Hence, there is uncertainty about the order of steps. The decarboxylation step may precede the Coq6/COQ6 hydroxylation step based on the accumulation of 4-hydroxy-3-polyprenylphenol (4-HP) in yeast and human cells harboring mutations in Coq6/COQ6 data from [,,]. In addition to the yeast Coq and human COQ polypeptides, other polypeptides involved in CoQ biosynthesis include PDSS1 and PDSS2 (decaprenyl diphosphate synthase subunits 1 and 2), Yah1 (yeast ferredoxin), Arh1 (yeast ferredoxin reductase), FDX1 and FDX2 (human ferredoxins 1 and 2), and FDXR, human ferredoxin reductase. Intermediates in the pathway include: DMAPP, dimethylallyl pyrophosphate; IPP, isopentenyl pyrophosphate; HPB, 3-polyprenyl-4-hydroxybenzoic acid; DHPB, 4,5-dihydroxy-3-polyprenylbenzoic acid; HMPB, 4-hydroxy-5-methoxy-3-polyprenylbenzoic acid; DHP, 4,5-dihydroxy-3-polyprenylphenol; DDMQH2, 2-methoxy-6-polyprenyl-1,4-benzohydroquinone; DMQH2, 2-methoxy-5-methyl-6-polyprenyl-1,4-benzohydroquinone; DMeQH2, 3-methyl-6-methoxy-2-polyprenyl-1,4,5-benzenetriol. Note that the intermediates found in S. cerevisiae contain a hexaprenyl tail, while humans make decaprenylated CoQ10 intermediates. (B) The CoQ synthome (Complex Q in humans) is a high-molecular mass protein and lipid complex data from [], consisting of polypeptides COQ3-COQ9. The PDSS proteins (homologous to S. cerevisiae Coq1), COQ2, and the lipid-binding proteins COQ10A and COQ10B do not associate with the complex. Colored hexagons indicate CoQ intermediates; white hexagons indicate the final CoQ product. Polypeptides for which the human protein structures have been solved are highlighted in pink. The COQ8A/COQ8B polypeptides are thought to have a dynamic association with complex Q. Polypeptides are not drawn to scale and their stoichiometry has not been determined.

Text mining of the figure suggests these Homo sapiens genes: COQ2, COQ6, FDX1, FDX2, FDXR, PDSS1, PDSS2, COQ3, KLHL27, COQ5, COQ8A, COQ9, COQ4, COQ7, COQ10A, COQ10B
Text mining of the figure suggests these Mus musculus genes: oh, Coq2, Coq6, Fdx1, Fdx2, Fdxr, Pdss1, Pdss2, Coq3, am, Ipp, Coq5, Coq8a, Coq9, Coq4, Coq7, Coq10a, Coq10b, H2
